GDP-alpha-D-glucose(2-) (Homo sapiens): relations recorded in HumanCyc
The pairs below are inferred automatically from reactions and complexes. Any citations are for those, not for the pair itself.

GDP-alpha-D-glucose(2-) is used to produce alpha-D-glucose 1-phosphate(2-).
GDP-alpha-D-glucose(2-) reacts with hydrogenphosphate.